MNXR97976: Ethanolamine phosphate phosphatase

Reaction: phosphoethanolamine (MNXM187) + H2O (WATER) = ethanolamine (MNXM218) + phosphate (MNXM9)
Mass and charge balanced.
Compounds:
- phosphoethanolamine (MNXM187; chebi:58190), C2H7NO4P, charge -1, SMILES [NH3+]CCOP(=O)([O-])[O-]
- H2O (WATER; mnx:WATER), H2O, charge 0, SMILES [H]O[H]
- ethanolamine (MNXM218; chebi:57603), C2H8NO, charge 1, SMILES [NH3+]CCO
- phosphate (MNXM9; chebi:43474), HO4P, charge -2, SMILES [H]OP(=O)([O-])[O-]
EC numbers: 3.1.3.1 (alkaline phosphatase); 3.1.3.75 (phosphoethanolamine/phosphocholine phosphatase)

The same reaction in each source database:
- BiGG ETHP (Ethanolamine phosphate phosphatase): Ethanolamine + Phosphate = H2O H2O + Ethanolamine phosphate C2H7NO4P
- KEGG R06870 (phosphoethanolamine phosphohydrolase): Ethanolamine phosphate + H2O <=> Ethanolamine + Orthophosphate
- MetaCyc RXN-7948: O-phosphoethanolamine + H2O => ethanolamine + phosphate
- Rhea 16089: phosphoethanolamine + H2O = ethanolamine + phosphate
- SABIO-RK 6445: H2O + Ethanolamine phosphate = Phosphate + Ethanolamine
- ModelSEED rxn04683 (Phosphoethanolamine phosphohydrolase; 3X11A; PHOSPHO1; R06870; phosphoethanolamine phosphohydrolase; phosphoethanolamine/phosphocholine phosphatase): H2O + Phosphoethanolamine = Phosphate + Aminoethanol
- VMH ETHP: Water + O-phosphonatoethanaminium(1-) => hydrogenphosphate + Ethanolamine
